Pathway figure: Rewiring the microbial metabolic network for efficient utilization of mixed carbon sources
Paper: Rewiring the microbial metabolic network for efficient utilization of mixed carbon sources. Ning An, et al. J Ind Microbiol Biotechnol. 2021 Dec;48(9-10):kuab040. PMC8788776, F2

Caption: Metabolic pathways of xylose, arabinose, and glucose co-utilization in microbes. Blue-colored characters indicate Dahms pathway; purple-colored characters indicate Weimberg pathway; and black-colored dash lines indicate the CCR. EMP, Embden–Meyerhof–Parnas pathway; PPP, pentose phosphate pathway; TCA, tricarboxylic acid cycle; PTS, phosphotransferase system; GK, glucose kinase; Pgi, glucose-6-phosphate isomerase; Pyk, pyruvate kinase; G6pdh, glucose 6-phosphate dehydrogenase; XylA, xylose isomerase; XylB, xylulokinase; XDH, xylose dehydrogenase; XL, xylonolactonase; XD, xylonate dehydratase; KdxD, 2-keto-3-deoxy-D-xylonate dehydratase; DPDH, 2,5-dioxopentanoate dehydrogenase; AL, aldolase; GR, glycolaldehyde reductase; GD, glycolaldehyde dehydrogenase; GO, glycolate oxidase; AraA, L-arabinose isomerase; AraB, ribulokinase; AraD, L-ribulose 5-phosphate epimerase. Metabolites: PEP, phosphoenolpyruvate; PYR, pyruvate; AcCoA, acetyl coenzyme A; X5P, D-xylulose 5-phosphate; Ru5P, ribulose 5-phosphate.
